Curated chemical-gene interactions, Comparative Toxicogenomics Database
Organism: Homo sapiens

The compound results in increased activity of protein alternative form:
- PPARG (PMID 23563205)

Compound: CAY10506 (MeSH C580960)
